Tnfrsf1b (MGI:MGI:1314883)
Organism: Mus musculus
Type: Gene Ontology causal activity model

Annotated activities:
- Tnfrsf1b acts causally upstream of or within negative regulation of inflammatory response [mutant phenotype: PMID 11588035]
- Tnfrsf1b acts causally upstream of or within RNA destabilization (occurs in hematopoietic stem cell) [mutant phenotype: PMID 11588035]
- Tnfrsf1b acts causally upstream of or within intrinsic apoptotic signaling pathway in response to DNA damage (occurs in fibroblast) [mutant phenotype: PMID 17242187]
- Tnfrsf1b acts causally upstream of or within cell surface receptor signaling pathway [mutant phenotype: PMID 9551933]
- Tnfrsf1b acts causally upstream of or within inflammatory response [mutant phenotype: PMID 9551933]
- Tnfrsf1b acts causally upstream of or within extrinsic apoptotic signaling pathway [mutant phenotype: PMID 7990930]
- Tnfrsf1b has protein binding; input Krt8 [physical interaction: PMID 10747083]
- Tnfrsf1b has protein binding; input Krt18 [physical interaction: PMID 10747083]
- Tnfrsf1b has tumor necrosis factor receptor activity [physical interaction: PMID 1645445]
Other statements:
- Tnfrsf1b (located in membrane) [direct assay: PMID 10747083]